Pathway: glycerol degradation via glycerol kinase pathway
Organism: Streptococcus pyogenes serotype M12 (strain MGAS9429)

Class: Polyol metabolism

Sub-pathway: sn-glycerol 3-phosphate from glycerol
Step 1 of 1: Glycerol kinase, gene glpK (MGAS9429_Spy1379), UniProt Q1JKK3, EC 2.7.1.30
  glycerol + ATP = sn-glycerol 3-phosphate + ADP + H(+) [RHEA:21644]
  Regulation: Activated by phosphorylation and inhibited by fructose 1,6-bisphosphate (FBP).
  Function: Key enzyme in the regulation of glycerol uptake and metabolism. Catalyzes the phosphorylation of glycerol to yield sn-glycerol 3-phosphate.
  Evidence for the pathway: by sequence model
